Regulon: XylR regulon
Species: Thermotoga lettingae TMO
Database: RegPrecise 3
Biological process: Xylose utilization
Effector: Xylose; Glucose
Regulator family: ROK
Regulator locus tag: Tlet_0357
Regulog: XylR - Thermotogales
Regulator type: Transcription factor
Regulation mode: repressor
Size: 12 genes in 2 operons
Method: comparative genomics reconstruction; positions are relative to the first gene's start codon

Regulated operons:
Operon xylF-xylE-xylK-xylB
  Site: AATTTTTCGGGGAAAGAAATAAT at -183 (score 5.2)
  xylF (Tlet_0358): Xylose ABC transporter, permease component
  xylE (Tlet_0359): Xylose ABC transporter, substrate-binding component
  xylK (Tlet_0360): Xylose ABC transporter, ATP-binding component
  xylB (Tlet_0361): Xylulose kinase (EC 2.7.1.17)
Operon xloE-xloF-xloG-xloK-xloL-xyl3-axeA-xylR
  Site: AATTTTTCGAGGAAATAAATAAT at -52 (score 5.2)
  xloE (Tlet_0350): Xylose oligosaccharides ABC transporter, sugar-binding protein
  xloF (Tlet_0351): Xylose oligosaccharides ABC transporter, permease protein 1
  xloG (Tlet_0352): Xylose oligosaccharides ABC transporter, permease protein 2
  xloK (Tlet_0353): Xylose oligosaccharides ABC transporter, ATP-binding protein 1
  xloL (Tlet_0354): Xylose oligosaccharides ABC transporter, ATP-binding protein 2
  xyl3 (Tlet_0355): Beta-xylosidase (EC 3.2.1.37)
  axeA (Tlet_0356): Acetyl xylan esterase (EC 3.1.1.41)
  xylR (Tlet_0357): Xylose-responsive transcription regulator, ROK family
